Pathway figure: Retinitis Pigmentosa: Progress in Molecular Pathology and Biotherapeutical Strategies
Paper: Retinitis Pigmentosa: Progress in Molecular Pathology and Biotherapeutical Strategies. Wanqin Liu, et al. Int J Mol Sci. 2022 May;23(9):4883. PMC9101511, F4

Caption: Biochemical reactions, such as protein aggregation, oxidative stress, the immune response, and metabolic dysfunction that occur during retinal degeneration cause retinal cell death. When gene mutations trigger macromolecular aggregation, one leads to endoplasmic reticulum stress, activating the unfolded protein response (UPR), but when UPR activation is not sufficient to relieve stress, cell death is induced by activating pro-apoptotic pathways (e.g., Caspases activation, Ca2+ release, and mitochondrial signaling); second, the oxidative system and antioxidant system imbalance and cyclically aggravate retinal oxidative stress. Third, it triggers the mechanism’s immune defense, when the active markers are immune cells and immune factors. The result of these unsustainable reactions ultimately points to the death of photoreceptor cells in various ways. Another pathway of cell death is autophagy, while excessive autophagy triggers apoptosis and necrosis. In addition, the accumulation of these reactions to a certain extent causes metabolic dysfunction, which is also closely associated with autophagy.
